Reaction: ATP + L-Glutamate + O-Methylserine <-> ADP + Phosphate + L-gamma-Glutamyl-O-methylserine (SABIO-RK)

Escherichia coli: glutamate---cysteine ligase (EC 6.3.2.2), gshA (P0A6W9), gshA (Q8X900), gshA (P0A6X0). Source: Escherichia coli gamma-Glutamylcysteine Synthetase (PMID 11675389).
  - L-Glutamate + O-Methylserine + ATP => ADP + L-gamma-Glutamyl-O-methylserine + Phosphate; cofactor Mn2+; recombinant; pH 8.2, 37 °C; Vmax 38.06 ± 3.056 mol s^-1 g^-1, concentration(ATP) 0.01 M, concentration(L-Glutamate) 0.025 M, concentration(Mn2+) 0.01 M, Km(O-Methylserine) 0.0061 ± 0.0008 M
Escherichia coli: glutamate---cysteine ligase (EC 6.3.2.2), gshA (Q8X900), gshA (P0A6X0), gshA (P0A6W9). Source: Escherichia coli gamma-Glutamylcysteine Synthetase (PMID 11675389).
  - L-Glutamate + ATP + O-Methylserine => L-gamma-Glutamyl-O-methylserine + ADP + Phosphate; cofactor Mg2+; recombinant; pH 8.2, 37 °C; Vmax 251.1 ± 20.83 mol s^-1 g^-1, Km(O-Methylserine) 0.0311 ± 0.0027 M, concentration(L-Glutamate) 0.025 M, concentration(Mg2+) 0.025 M, concentration(ATP) 0.01 M